Category: Fetal cartilage
Organism: Homo sapiens
Source: UniProt tissue, tissue

Members (6):
- AOC3, MMP13, P3H3, TRAPPC2, TRAPPC2B, ZFP37